Data on one enzyme class from the literature (BRENDA) (part 9 of 15)
Reaction: breaks a beta-(1->4) bond in the backbone of a xyloglucan and transfers the xyloglucanyl segment on to O-4 of the non-reducing terminal glucose residue of an acceptor, which can be a xyloglucan or an oligosaccharide of xyloglucan

Localisation (continued):
- extracellular (the enzyme is secreted and acts on the cell walls of the host plants); Cuscuta reflexa [Olsen 2017]
- extracellular extracellular or apoplastic space of epicotyls; Vigna angularis [Nishitani 1992]
- plasma membrane; Arabidopsis thaliana [Yan 2019]
- plasma membrane (the enzyme is an integral membrane protein, presence of a trans-membrane domain in 96-SYAILWNMYQIVFYV-110, potential glycosylphosphatidylinositol-anchor (GPI) at position 201 in C-terminal end); Sinopodophyllum hexandrum [Dogra 2016]
- soluble (the same gene encodes a protein, that may be both soluble and bound to the cell wall); Nicotiana tabacum [Herbers 2001]

Source tissue:
- Ac(MD2)XTH15 shows the highest relative expression level in the green leaf tip, sequentially in the root, and finally in the white leaf base; Ananas comosus [Li 2019]
- XET1 is not expressed in cotyledons; Tropaeolum majus [Rose 1996]
- XETs accumulates in expanding cells, at the sites of intercellular airspace, formation, and at the bases of leaves, cotyledons and hypocotyls, detailed localization; Arabidopsis thaliana [Antosiesicz 1997]
- XTH30 is highly expressed in the root, flower, stem, and etiolated hypocotyl. XTH30 accumulates at high levels in root, stem, and flower but at low levels in rosette leaves and cauline leaves, real-time PCR enzyme expression analysis, expression pattern, overview; Arabidopsis thaliana [Yan 2019]
- detailed localization of XET in poplar stems, PttXET16A expression pattern, expression in secondary vascular tissues; Populus tremula x Populus tremuloides [Bourquin 2002]
- enzyme FcXTH2 shows a high expression level in vegetative tissues and a relatively low but constant expression level in developing fruit; Fragaria chiloensis [Morales-Quintana 2020]
- enzyme XTH15 is strongly expressed in young, rapidly growing organs, but particularly in 24-h imbibed seeds, the seedling hypocotyl and root, and early-stage flowers (especially in the carpels); Arabidopsis thaliana [Shi 2015b]
- enzyme XTH31 is strongly expressed in young, rapidly growing organs; Arabidopsis thaliana [Shi 2015b]
- expression profiles based on the barley genome database show that HvXTH family members display different expression patterns in different tissues and at different stages. Transcript levels of HvXTH isozymes in different tissues, overview; Hordeum vulgare [Fu 2019]
- isozyme XTH15 is predominantly expressed in early-stage organs; Arabidopsis thaliana [Shi 2015a]
- isozyme XTH31 is predominantly expressed in early-stage organs; Arabidopsis thaliana [Shi 2015a]
- isozyme eXET also occurs in other growing regions; Tropaeolum majus [Sulova 2003b]
- isozymes DkXTH1, DkXTH4, and DkXTH5 peak in immature expanding fruit, and their higher expression is observed along with higher fruit firmness in cold-treated fruit or firmer cultivar fruit during storage, while isozymes DkXTH2 and DkXTH3, which reach maxima concomitance with pronounced fruit softening, quantitative real-time PCR expression analysis, overview; Diospyros kaki [Han 2015a]
- the level of xyloglucan endotransglucosylation (XET) activity peaks at the penetrating stage of Cuscuta reflexa on its host Pelargonium zonale; Cuscuta reflexa [Olsen 2017]
- the three GhXTH genes are expressed differently with GhXTH1 predominantly expressed in elongating cotton fibers, overview. Almost no XTH expression in roots; Gossypium hirsutum [Lee 2010]
- tissue-specific NtXET-1 expression pattern, highest mRNA levels in organs highly enriched in vascular tissues; Nicotiana tabacum [Herbers 2001]
- tissue-specific and growth stage-dependent isozyme expression patterns, negligible expression in shoot, overview; Oryza sativa [Yokoyama 2004]
- to confirm the transcriptome data, the expression pattern of FvXTH6 is examined by quantitative real-time PCR in fruit at different ripening stages as well as in leaf and flower tissues. The expression pattern of FvXTH6 during fruit development shows the highest level in fully developed green fruit and with a clear decline in later stages. The absolute expression level of FvXTH6 in fruit is much lower than that of FvXTH9. FvXTH6 is also highly expressed in flowers. FvXTH6 is expressed at relatively high level in young leaf tissue but at low level in old leaf tissue; Fragaria vesca [Witasari 2019]
- to confirm the transcriptome data, the expression pattern of FvXTH9 is examined by quantitative real-time PCR in fruit at different ripening stages as well as in leaf and flower tissues. FvXTH9 is highly expressed in fully developed green fruit, whereas its expression level dropped in later stages. A high expression level of FvXTH9 is also determined in flowers, whereas its mRNA abundance is very low in all other tissues investigated. The expression pattern of FvXTH6 during fruit development resembled that of FvXTH9. FvXTH9 shows the highest expression level in green receptacles; Fragaria vesca [Witasari 2019]
- total extracts of Equisetum arvense organs exhibit XET activity, but vegetative lateral shoot extracts of contain somewhat less XET activity; Equisetum arvense [Mohler 2013]
- transcript levels of XTH genes are regulaated in floral and vegetative tissues of carnation plants with opening flowers, quantitative tissse expression analysis by real-time RT-PCR; Dianthus caryophyllus [Harada 2011]
- transcript levels of XTH genes are regulated in floral and vegetative tissues of carnation plants with opening flowers, quantitative tissse expression analysis by real-time RT-PCR; Dianthus caryophyllus [Harada 2011]
- transcript levels of XTH genes are regulated in floral and vegetative tissues of carnation plants with opening flowers, quantitative tissue expression analysis by real-time RT-PCR; Dianthus caryophyllus [Harada 2011]
- transcriptional profiling reveals that DkXTH8 peaks during dramatic fruit softening. Very lo expression levels in flowers, calyces, leaves and stems, respectively; Diospyros kaki [Han 2016b]
- aril; Dimocarpus longan [Feng 2008]
- callus; Phaseolus vulgaris, Equisetum fluviatile [Alonso-Simon 2007, Mohler 2013]
- calyx (very low expression level); Diospyros kaki [Han 2016b]
- cauline leaf; Arabidopsis thaliana [Yan 2019]
- cell suspension culture; Populus alba, Nicotiana tabacum, Arabidopsis thaliana [Takeda 1996, Yokoyama 2001, Sharples 2017, Nguyen-Phan 2019]
- coleoptile; Oryza sativa, Equisetum arvense, Equisetum fluviatile [Yokoyama 2004, Mohler 2013]
- cotyledon; Arabidopsis thaliana, Tropaeolum majus [Antosiesicz 1997, Farkas 2005, Mohand 2006]
- cotyledon (NXG1 is exclusively expressed in cotyledons); Tropaeolum majus [Rose 1996]
- cotyledon (of germinated seeds); Tropaeolum majus, Phaseolus vulgaris, Pisum sativum, Lens culinaris, Tamarindus indica [Fanutti 1993, Sulova 1995, Fanutti 1996]
- cotyledon (source for mRNA isolation); Tropaeolum majus [de Silva 1993]
- epicotyl; Pisum sativum, Vigna angularis, Tropaeolum majus, Cicer arietinum, Vigna radiata [Fry 1992, Nishitani 1992, Sulova 2001, Rose 2002, Kaku 2004, Farkas 2005, Romo 2005, Jimenez 2006, Yun 2005]
- epicotyl (XET1 is highly expressed in young epicotyls); Tropaeolum majus [Rose 1996]
- epicotyl (eXET, in epicotyls and other growing regions); Tropaeolum majus [Sulova 2003a]
- epicotyl (isozyme eXET); Tropaeolum majus [Sulova 2003b]
- epidermal cell; Cicer arietinum [Romo 2005]
- epidermis; Vigna angularis, Vigna radiata [Kaku 2004, Yun 2005]
- fiber; Gossypium hirsutum [Lee 2010]
- floret; Brassica oleracea, Brassica oleracea var. botrytis [Steele 2000, Steele 1999, Steele 2001, Henriksson 2003, Takeda 2004, Sharples 2017]
- flower; Arabidopsis thaliana, Dianthus caryophyllus, Malus domestica, Actinidia eriantha, Actinidia setosa, Actinidia deliciosa, Actinidia hemsleyana, Actinidia chinensis, Diospyros kaki [Liu 2007, Song 2007, Atkinson 2009, Harada 2011, Han 2016a, Yan 2019]
- flower (high expression level of FvXTH6); Fragaria vesca [Witasari 2019]
- flower (high expression level of FvXTH9); Fragaria vesca [Witasari 2019]
- flower (low expression level); Diospyros kaki [Han 2016a]
- flower (very low expression level); Diospyros kaki [Han 2016b]
- flower bud; Gossypium hirsutum [Lee 2010]
- fruit; Cucumis sativus, Piper sp., Solanum lycopersicum, Malus domestica, Ananas comosus, Fragaria chiloensis [Farkas 2005, Saladie 2006, Miedes 2009, Munoz-Bertomeu 2013, Zhang 2017, Li 2019, Morales-Quintana 2020]
- fruit (FvXTH9 is highly expressed in fully developed green fruit, whereas its expression level dropped in later stages); Fragaria vesca [Witasari 2019]
- fruit (core tissue of ripe kiwifruit); Actinidia deliciosa [Schröder 1998]
- fruit (expression analysis of isozymes DkXTH1-5 during Fuping Jianshi fruit development, expression patterns, overview); Diospyros kaki [Han 2015b]
- fruit (expression levels of isozymes, overview); Malus domestica [Munoz-Bertomeu 2013]
- fruit (isozyme DkXTH2 reaches maximum expression concomitance with pronounced fruit softening); Diospyros kaki [Han 2015a]
- fruit (isozyme DkXTH3 reaches maximum expression concomitance with pronounced fruit softening); Diospyros kaki [Han 2015a]
- fruit (isozyme expression level during softening for 18-24 d using quantitative real-time PCR analysis. Isozymes DKXTH1 and DKXTH2 in untreated fruit have different expression patterns during fruit softening, in which maximum expression occurs on days 3 and 12 of ripening, respectively. 1-Methylcyclopropene (1-MCP) and gibberellic acid (GA3) treatments delay the softening and ethylene peak of persimmon fruit, as well as suppress the expression of both XTH genes, especially gene DKXTH1); Diospyros kaki [Zhu 2013]
- fruit (isozyme expression level during softening for 18-24 d using quantitative realtime PCR analysis. Isozymes DKXTH1 and DKXTH2 in untreated fruit have different expression patterns during fruit softening, in which maximum expression occurs on days 3 and 12 of ripening, respectively. 1-Methylcyclopropene (1-MCP) and gibberellic acid (GA3) treatments delay the softening and ethylene peak of persimmon fruit, as well as suppress the expression of both XTH genes, especially gene DKXTH1); Diospyros kaki [Zhu 2013]
- fruit (low expression level in young fruits, very low expression level in ripe fruits); Diospyros kaki [Han 2016a]
- fruit (lower expression level in young fruits, moderate to high expression level in ripe fruits); Diospyros kaki [Han 2016a]
- fruit (ripe fruit); Malus domestica, Actinidia eriantha, Actinidia setosa, Actinidia deliciosa, Actinidia hemsleyana, Actinidia chinensis [Atkinson 2009]
- fruit (ripe fruits, mainly); Diospyros kaki [Han 2016b]
- fruit (tXET-B1 is most abundant in pink fruit pericarp); Solanum lycopersicum [Arrowsmith 1995]
- fruit (the expression of isozyme DkXTH1 is very high in immature growing fruit and peaks before the mature stage); Diospyros kaki [Han 2015a]
- fruit (the expression of isozyme DkXTH4 is very high in immature growing fruit and peaks before the mature stage); Diospyros kaki [Han 2015a]
- fruit (the expression of isozyme DkXTH5 is very high in immature growing fruit and peaks before the mature stage); Diospyros kaki [Han 2015a]
- fruit (the expression pattern of FvXTH6 during fruit development shows the highest level in fully developed green fruit and with a clear decline in later stages); Fragaria vesca [Witasari 2019]
- gametophyte; Mnium hornum [Fry 1992]
- haustorium; Cuscuta reflexa [Olsen 2016, Olsen 2017]
- hypocotyl; Arabidopsis thaliana, Vigna radiata, Gossypium hirsutum [Antosiesicz 1997, Yun 2005, Lee 2010]
- hypocotyl (LeEXT gene is expressed in outer cell layers of the hypocotyl, after auxin treatment overlapping spatial distribution in the epidermis and outer cortical cell layers); Solanum lycopersicum [Catala 1997]
- hypocotyl (etiolated); Arabidopsis thaliana [Yan 2019]
- intercalary meristem; Equisetum fluviatile [Mohler 2013]
- internode; Oryza sativa, Cicer arietinum [Yokoyama 2004, Jimenez 2006]
- internode (internodes I, II, III and V, numbered from the cotyledonary node); Pisum sativum [Potter 1993]
- leaf; Zea mays, Solanum lycopersicum, Lupinus polyphyllus, Holcus lanatus, Bromus erectus, Anthriscus sylvestris, Oryza sativa, Allium ampeloprasum, Tropaeolum majus, Lactuca sativa ssp. capitata, Capsicum annuum, Gossypium arboreum, Gossypium hirsutum, Gossypium raimondii, Malus domestica, Actinidia eriantha, Actinidia setosa, Actinidia deliciosa, Actinidia hemsleyana, Actinidia chinensis, Equisetum arvense, Ananas comosus, Fragaria chiloensis [Fry 1992, Yokoyama 2004, Farkas 2005, Cho 2006, Cui 2005, Genovesi 2008, Michailidis 2009, Atkinson 2009, Mohler 2013, Lee 2010, Li 2019, Morales-Quintana 2020, Stratilova 2019]
- leaf (FvXTH6 is expressed at a relatively high level in young leaf tissue but at a low level in old leaf tissue); Fragaria vesca [Witasari 2019]
- leaf (PttXET16A is expressed transiently in developing leaves); Populus tremula x Populus tremuloides [Bourquin 2002]
- leaf (XET1 is expressed in young and mature leaves at lower levels than in young epicotyls and roots, 7fold higher expression in young leaves than in mature ones); Tropaeolum majus [Rose 1996]
- leaf (bases); Arabidopsis thaliana [Antosiesicz 1997]
- leaf (high expression level in young leaves, very high in older leaves); Diospyros kaki [Han 2016a]
- leaf (highest expression of Ac(MD2)2XTH13); Ananas comosus [Li 2019]
- leaf (highest in green immature leaves as compared to maature leaves and brown, over-wintered leaves); Equisetum fluviatile [Mohler 2013]
- leaf (highest level of transcripts of PtrXTH1 is detected in young, intensively growing leaves); Populus tremula [Kuluev 2018]
- leaf (leaves from 5-day seedlings); Phaseolus vulgaris [Lorences 1993]
- leaf (source leaf, levels of NtXET-1 mRNA decreases in midribs with increasing age of leaves); Nicotiana tabacum [Herbers 2001]
- leaf (very high expression level in young leaves, low in older leaves); Diospyros kaki [Han 2016a]
- leaf (very low expression level); Diospyros kaki [Han 2016b]
- pericarp; Dimocarpus longan [Feng 2008]
- petal; Dianthus caryophyllus, Gossypium hirsutum [Song 2007, Harada 2011, Lee 2010]
- petal (DcXTH2 transcript is detected in large quantities in petals as compared with other tissues); Dianthus caryophyllus [Harada 2011]
- petal (DcXTH3 transcript is detected in large quantities in petals as compared with other tissues); Dianthus caryophyllus [Harada 2011]
- petiole (activity is very pronounced in the vicinity of the vascular bundles); Apium sp. [Fry 1997]
- petiole (young petioles, high activity in thick-walled collenchyma cells); Apium sp. [Rose 2002]
- phloem; Arabidopsis thaliana, Apium graveolens [Divol 2007]
- phloem (XET activity in xylem and phloem fibers at the stage of secondary wall formation, PttXET16A); Populus tremula x Populus tremuloides [Bourquin 2002]
- pistil; Brassica rapa subsp. oleifera [Shin 2006]
- plant collar; Oryza sativa [Yokoyama 2004]
- plant ovary; Gossypium hirsutum [Lee 2010]
- plant ovule; Gossypium hirsutum [Lee 2010]
- radicle; Cicer arietinum [Jimenez 2006]
- root; Tropaeolum majus, Oryza sativa, Daucus carota, Medicago truncatula, Arabidopsis thaliana, Malus domestica, Actinidia eriantha, Actinidia setosa, Actinidia deliciosa, Actinidia hemsleyana, Actinidia chinensis, Equisetum arvense [Rose 2002, Yokoyama 2004, Farkas 2005, Maldonado-Mendoza 2005, Vissenberg 2005, Liu 2007, Atkinson 2009, Mohler 2013, Yan 2019, Stratilova 2019]
- root (PttXET16A expression in young roots and root tips); Populus tremula x Populus tremuloides [Bourquin 2002]
- root (XET activity in the initiating root hairs); Arabidopsis thaliana [Rose 2002]
- root (XET activity in the root cell elongation zone); Nicotiana tabacum, Arabidopsis thaliana [Rose 2002]
- root (XET1 is highly expressed in young roots); Tropaeolum majus [Rose 1996]
- root (elongation zone of the maize root); Zea mays [Genovesi 2008]
- root (five predominantly root-expressed Arabidopsis thaliana XTHs belong to subgroup I/II, AtXTH12 is trichoblast-enriched); Arabidopsis thaliana [Maris 2011]
- root (five predominantly root-expressed Arabidopsis thaliana XTHs belong to subgroup I/II, AtXTH13 is trichoblast-enriched); Arabidopsis thaliana [Maris 2011]
- root (five predominantly root-expressed Arabidopsis thaliana XTHs belong to subgroup I/II, AtXTH17 is expressed in all cell types in the elongating and differentiating regions of the root); Arabidopsis thaliana [Maris 2011]
- root (five predominantly root-expressed Arabidopsis thaliana XTHs belong to subgroup I/II, AtXTH18 is expressed in all cell types in the elongating and differentiating regions of the root); Arabidopsis thaliana [Maris 2011]
- root (five predominantly root-expressed Arabidopsis thaliana XTHs belong to subgroup I/II, AtXTH19 is expressed in nearly all cell types in the root); Arabidopsis thaliana [Maris 2011]
- root (high XET activity in the epidermis cell wall of the elongation zone and in trichoblasts in the differentation zone); Convallaria majalis, Pinus radiata, Zea mays, Nicotiana tabacum, Arabidopsis thaliana, Picea abies, Helianthus annuus, Selaginella sp., Lemna minor, Linum usitatissimum, Ipomoea purpurea, Typha latifolia, Musa x paradisiaca, Pteris cretica, Taxus baccata, Callistephus chinensis, Adiantum capillus-veneri, Leptochilus pteropus, Azolla sp., Pinus parviflora, Cedrus atlantica, Chamaecyparis thyoides, Chamaecyparis sp., Pothomorphe petalta, Peperomia rotundifolia, Cistanthe grandiflora, Euphorbia helioscopia, Cochlearia officinalis, Blumenbachia hieronymi, Elsholtzia ciliata, Chaenorhinum minus, Centaurea benedicta, Trigonella caerulea, Tragopodon pratensis, Lactuca perennis, Scabiosa atropurpurea, Anthurium upalaense, Anthurium willdenowii, Crocus vernus, Iris pseudacorus, Dracaena draco, Aloe sp., Asphodelus fistulosus, Chamaedorea elegans, Triticum dicoccum, Briza maxima, Cenchrus ciliaris, Festuca myuros, Beckmannia syzigachne, Juncus effusus, Luzula luzuloides, Typha angustifolia, Cyperus prolifer, Carex flacca, Tradescantia zebrina, Commelina nilagirica, Pitcairnia imbricata, Canna indica [Vissenberg 2003]
- root (highest expression of Ac(MD2)XTH18); Ananas comosus [Li 2019]
- root (isozymes XTH14 and XTH26 are predominantly root-specific); Arabidopsis thaliana [Maris 2009]
- root hair; Lotus japonicus [Maekawa 2005]
- root hair (comparisons of mRNA populations of Arabidopsis root hair cells and cells of an Arabidopsis root hair mutant show AtXTH12 to be 4fold upregulated in root hair cells); Arabidopsis thaliana [Maris 2011]
- rosette leaf; Arabidopsis thaliana [Yan 2019]

Enzyme: EC 2.4.1.207: xyloglucan:xyloglucosyl transferase.

References:
[Fry 1992] Fry, S.C.; Smith, R.C.; Renwick, K.F.; Martin, D.J.; Hodge, S.K.; Matthews, K.J. Xyloglucan endotransglycosylase, a new wall-loosening enzyme activity from plants (1992), Biochem. J., 282, 821-828.
[Nishitani 1992] Nishitani, K.; Tominaga, R. Endo-xyloglucan transferase, a novel class of glycosyltransferase that catalyzes transfer of a segment of xyloglucan molecule to another xyloglucan molecule (1992), J. Biol. Chem., 267, 21058-21064.
[Lorences 1993] Lorences, E.P.; Fry, S.C. Xyloglucan oligosaccharides with at least two alpha-D-xylose residues act as acceptor substrates for xyloglucan endotransglycosylase and promote the depolymerisation of xyloglucan (1993), Physiol. Plant., 88, 105-112.
[de Silva 1993] de Silva, J.; Jarman, C.D.; Arrowsmith, D.A.; Stronach, M.S.; Chengappa, S.; Sidebottom, C.; Reid, J.S.G. Molecular characterization of a xyloglucan-specific endo-(1-->4)-beta-D-glucanase (xyloglucan endo-transglycosylase) from nasturtium seeds (1993), Plant J., 3, 701-711.
[Fry 1997] Fry, S.C. Novel "dot-blot" assays for glycosyltransferases and glycosylhydrolases: Optimization for xyloglucan endotransglycosylase (XET) activity (1997), Plant J., 11, 1141-1150.
[Catala 1997] Catala, C.; Rose, J.K.C.; Bennett, A.B. Auxin regulation and spatial localization of an endo-1,4-beta-D-glucanase and a xyloglucan endotransglycosylase in expanding tomato hypocotyls (1997), Plant J., 12, 417-426.
[Fanutti 1993] Fanutti, C.; Gidley, M.J.; Reid, J.S.G. Action of a pure xyloglucan endo-transglycosylase (formerly called xyloglucan-specific endo-(1-->4)-beta-D-glucanase) from the cotyledons of germinated nasturtium seeds (1993), Plant J., 3, 691-700.
[Schröder 1998] Schröder, R.; Atkinson, R.G.; Langenkämper, G.; Redgwell, R.J. Biochemical and molecular characterisation of xyloglucan endotransglycosylase from ripe kiwifruit (1998), Planta, 204, 242-251.
[Antosiesicz 1997] Antosiesicz, D.M.; Purugganan, M.M.; Polisensky, D.H.; Braam, J. Cellular localization of Arabidopsis xyloglucan endotransglycosylase-related proteins during development and after wind stimulation (1997), Plant Physiol., 115, 1319-1328.
[Rose 1996] Rose, J.K.C.; Brummell, D.A.; Bennett, A.B. Two divergent xyloglucan endotransglycosylases exhibit mutually exclusive patterns of expression in nasturtium (1996), Plant Physiol., 110, 493-499.
[Potter 1993] Potter, I.; Fry, S.C. Xyloglucan endotransglycosylase activity in pea internodes. Effects of applied gibberellic acid (1993), Plant Physiol., 103, 235-241.
[Arrowsmith 1995] Arrowsmith, D.A.; de Silva, J. Characterisation of two tomato fruit-expressed cDNAs encoding xyloglucan endo-transglycosylase (1995), Plant Mol. Biol., 28, 391-403.
[Sulova 1995] Sulova, Z.; Lednicka, M.; Farkas, V. A colorimetric assay for xyloglucan-endotransglycosylase from germinating seeds (1995), Anal. Biochem., 229, 80-85.
[Fanutti 1996] Fanutti, C.; Gidley, M.J.; Reid, J.S.G Substrate subsite recognition of the xyloglucan endo-transglycosylase or xyloglucan-specific endo-(1-->4)-beta-D-glucanase from the cotyledons of germinated nasturtium (Tropaeolum majus L.) seeds (1996), Planta, 200, 221-228.
[Takeda 1996] Takeda, T.; Mitsuishi, Y.; Sakai, F.; Hayashi, T. Xyloglucan endotransglycosylation in suspension-cultured poplar cells (1996), Biosci. Biotechnol. Biochem., 60, 1950-1955.
[Steele 2000] Steele, N.M.; Fry, S.C. Differences in catalytic properties between native isoenzymes of xyloglucan endotransglycosylase (XET) (2000), Phytochemistry, 54, 667-680.
[Yokoyama 2001] Yokoyama, R.; Nishitani, K. Endoxyloglucan transferase is localized both in the cell plate and in the secretory pathway destined for the apoplast in tobacco cells (2001), Plant Cell Physiol., 42, 292-300.
[Sulova 2003a] Sulova, Z.; Baran, R.; Farkas, V. Xyloglucan endotransglycosylase (XET) isoenzymes with different modes of action on xyloglucan (2003), 12th European Carbohydrate Symposium, Grenoble, France, July 6-11.
[Sulova 2001] Sulova, Z.; Baran, R.; Farkas, V. Release of complexed xyloglucan endotransglycosylase (XET) from plant cell walls by a transglycosylation reaction with xyloglucan-derived oligosaccharides (2001), Plant Physiol. Biochem., 39, 927-932.
[Steele 1999] Steele, N.M.; Fry, S.C. Purification of xyloglucan endotransglycosylases (XETs): A generally applicable and simple method based on reversible formation of an enzyme-substrate complex (1999), Biochem. J., 340, 207-211.
[Steele 2001] Steele, N.M.; Sulova, Z.; Campbell, P.; Braam, J.; Farkas, V.; Fry, S.C. Ten isoenzymes of xyloglucan endotransglycosylase from plant cell walls select and cleave the donor substrate stochastically (2001), Biochem. J., 355, 671-679.
[Herbers 2001] Herbers, K.; Lorences, E.P.; Barrachina, C.; Sonnewald, U. Functional characterisation of Nicotiana tabacum xyloglucan endotransglycosylase (NtXET-1): Generation of transgenic tobacco plants and changes in cell wall xyloglucan (2001), Planta, 212, 279-287.
[Bourquin 2002] Bourquin, V.; Nishikubo, N.; Abe, H.; Brumer, H.; Denman, S.; Eklund, M.; Christiernin, M.; Teeri, T.T.; Sundberg, B.; Mellerowicz, E.J. Xyloglucan endotransglycosylases have a function during the formation of secondary cell walls of vascular tissues (2002), Plant Cell, 14, 3073-3088.
[Rose 2002] Rose, J.K.C.; Braam, J.; Fry, S.C.; Nishitani, K. The XTH family of enzymes involved in xyloglucan endotransglucosylation and endohydrolysis: Current perspectives and a new unifying nomenclature (2002), Plant Cell Physiol., 43, 1421-1435.
[Vissenberg 2003] Vissenberg, K.; Van Sandt, V.; Fry, S.C.; Verbelen, J.P. Xyloglucan endotransglucosylase action is high in the root elongation zone and in the trichoblasts of all vascular plants from Selaginella to Zea mays (2003), J. Exp. Bot., 54, 335-344.
[Henriksson 2003] Henriksson, H.; Denman, S.E.; Campuzano, I.D.; Ademark, P.; Master, E.R.; Teeri, T.T.; Brumer, H. N-linked glycosylation of native and recombinant cauliflower xyloglucan endotransglycosylase 16A (2003), Biochem. J., 375, 61-73.
[Kaku 2004] Kaku, T.; Tabuchi, A.; Wakabayashi, K.; Hoson, T. Xyloglucan oligosaccharides cause cell wall loosening by enhancing xyloglucan endotransglucosylase/hydrolase activity in azuki bean epicotyls (2004), Plant Cell Physiol., 45, 77-82.
[Yokoyama 2004] Yokoyama, R.; Rose, J.K.; Nishitani, K. A surprising diversity and abundance of xyloglucan endotransglucosylase/hydrolases in rice. Classification and expression analysis (2004), Plant Physiol., 134, 1088-1099.
[Sulova 2003b] Sulova, Z.; Baran, R.; Farkas, V. Divergent modes of action on xyloglucan of two isoenzymes of xyloglucan endo-transglycosylase from Tropaeolum majus (2003), Plant Physiol. Biochem., 41, 431-437.
[Farkas 2005] Farkas, V.; Ait-Mohand, F.; Stratilova, E. Sensitive detection of transglycosylating activity of xyloglucan endotransglycosylase/hydrolase (XTH) after isoelectric focusing in polyacrylamide gels (2005), Plant Physiol. Biochem., 43, 431-435.
[Takeda 2004] Takeda, T.; Fry, S.C. Control of xyloglucan endotransglucosylase activity by salts and anionic polymers (2004), Planta, 219, 722-732.
[Maldonado-Mendoza 2005] Maldonado-Mendoza, I.E.; Dewbre, G.R.; Blaylock, L.; Harrison, M.J. Expression of a xyloglucan endotransglucosylase/hydrolase gene, Mt-XTH1, from Medicago truncatula is induced systemically in mycorrhizal roots (2005), Gene, 345, 191-197.
[Saladie 2006] Saladie, M.; Rose, J.K.; Cosgrove, D.J.; Catala, C. Characterization of a new xyloglucan endotransglucosylase/hydrolase (XTH) from ripening tomato fruit and implications for the diverse modes of enzymic action (2006), Plant J., 47, 282-295.
[Romo 2005] Romo, S.; Jimenez, T.; Labrador, E.; Dopico, B. The gene for a xyloglucan endotransglucosylase/hydrolase from Cicer arietinum is strongly expressed in elongating tissues (2005), Plant Physiol. Biochem., 43, 169-176.
[Mohand 2006] Mohand, F.A.; Farkas, V. Screening for hetero-transglycosylating activities in extracts from nasturtium (Tropaeolum majus) (2006), Carbohydr. Res., 341, 577-581.
[Cho 2006] Cho, S.K.; Kim, J.E.; Park, J.A.; Eom, T.J.; Kim, W.T. Constitutive expression of abiotic stress-inducible hot pepper CaXTH3, which encodes a xyloglucan endotransglucosylase/hydrolase homolog, improves drought and salt tolerance in transgenic Arabidopsis plants (2006), FEBS Lett., 580, 3136-3144.
[Maekawa 2005] Maekawa, T.; Hayashi, M.; Murooka, Y. Root hair abundant genes LjRH101 and LjRH102 encode peroxidase and xyloglucan endotransglycosylase in Lotus japonicus (2005), J. Biosci. Bioeng., 99, 84-86.
[Cui 2005] Cui, D.; Neill, S.J.; Tang, Z.; Cai, W. Gibberellin-regulated XET is differentially induced by auxin in rice leaf sheath bases during gravitropic bending (2005), J. Exp. Bot., 56, 1327-1334.
[Jimenez 2006] Jimenez, T.; Martin, I.; Labrador, E.; Dopico, B. The immunolocation of a xyloglucan endotransglucosylase/hydrolase specific to elongating tissues in Cicer arietinum suggests a role in the elongation of vascular cells (2006), J. Exp. Bot., 57, 3979-3988.
[Yun 2005] Yun, H.S.; Kwon, C.; Kang, B.G.; Lee, J.S.; Han, T.; Chang, S.C.; Kim, S. A xyloglucan endotransglycosylase/hydrolase1, VrXTH1, is associated with cell elongation in mungbean hypocotyls (2005), Physiol. Plant., 125, 106-113.
[Divol 2007] Divol, F.; Vilaine, F.; Thibivilliers, S.; Kusiak, C.; Sauge, M.H.; Dinant, S. Involvement of the xyloglucan endotransglycosylase/hydrolases encoded by celery XTH1 and Arabidopsis XTH33 in the phloem response to aphids (2007), Plant Cell Environ., 30, 187-201.
[Vissenberg 2005] Vissenberg, K.; Oyama, M.; Osato, Y.; Yokoyama, R.; Verbelen, J.P.; Nishitani, K. Differential expression of AtXTH17, AtXTH18, AtXTH19 and AtXTH20 genes in Arabidopsis roots. Physiological roles in specification in cell wall construction (2005), Plant Cell Physiol., 46, 192-200.
[Shin 2006] Shin, Y.K.; Yum, H.; Kim, E.S.; Cho, H.; Gothandam, K.M.; Hyun, J.; Chung, Y.Y. BcXTH1, a Brassica campestris homologue of Arabidopsis XTH9, is associated with cell expansion (2006), Planta, 224, 32-41.
[Genovesi 2008] Genovesi, V.; Fornale, S.; Fry, S.C.; Ruel, K.; Ferrer, P.; Encina, A.; Sonbol, F.M.; Bosch, J.; Puigdomenech, P.; Rigau, J.; Caparros-Ruiz, D. ZmXTH1, a new xyloglucan endotransglucosylase/hydrolase in maize, affects cell wall structure and composition in Arabidopsis thaliana (2008), J. Exp. Bot., 59, 875-889.
[Liu 2007] Liu, Y.B.; Lu, S.M.; Zhang, J.F.; Liu, S.; Lu, Y.T. A xyloglucan endotransglucosylase/hydrolase involves in growth of primary root and alters the deposition of cellulose in Arabidopsis (2007), Planta, 226, 1547-1560.
[Song 2007] Song, L.; Wang, Y.; Lu, W.; Wu, G.; Jiang, Y.; Gao, H. Differential expressions of expansin and xyloglucan endotransglucosylase genes by adenosine triphosphate of cut carnation flowers during senescence (2007), Int. J. Agric. Res., 2, 945-951.
[Feng 2008] Feng, H.; Zhong, Y.; Xie, H.; Chen, J.; Li, J.; Lu, W. Differential expression and regulation of longan XET genes in relation to fruit growth (2008), Plant Sci., 174, 32-37.
[Alonso-Simon 2007] Alonso-Simon, A.; Garcia-Angulo, P.; Encina, A.E.; Alvarez, J.M.; Acebes, J.L.; Hayashi, T. Increase in XET activity in bean (Phaseolus vulgaris L.) cells habituated to dichlobenil (2007), Planta, 226, 765-771.
[Michailidis 2009] Michailidis, G.; Argiriou, A.; Darzentas, N.; Tsaftaris, A. Analysis of xyloglucan endotransglycosylase/hydrolase (XTH) genes from allotetraploid (Gossypium hirsutum) cotton and its diploid progenitors expressed during fiber elongation (2009), J. Plant Physiol., 166, 403-416.
[Miedes 2009] Miedes, E.; Lorences, E.P. Xyloglucan endotransglucosylase/hydrolases (XTHs) during tomato fruit growth and ripening (2009), J. Plant Physiol., 166, 489-498.
[Maris 2009] Maris, A.; Suslov, D.; Fry, S.C.; Verbelen, J.P.; Vissenberg, K. Enzymic characterization of two recombinant xyloglucan endotransglucosylase/hydrolase (XTH) proteins of Arabidopsis and their effect on root growth and cell wall extension (2009), J. Exp. Bot., 60, 3959-3972.
[Atkinson 2009] Atkinson, R.; Johnston, S.; Yauk, Y.; Sharma, N.; Schroeder, R. Analysis of xyloglucan endotransglucosylase/hydrolase (XTH) gene families in kiwifruit and apple (2009), Postharvest Biol. Technol., 51, 149-157.
[Maris 2011] Maris, A.; Kaewthai, N.; Ekloef, J.M.; Miller, J.G.; Brumer, H.; Fry, S.C.; Verbelen, J.P.; Vissenberg, K. Differences in enzymic properties of five recombinant xyloglucan endotransglucosylase/hydrolase (XTH) proteins of Arabidopsis thaliana (2011), J. Exp. Bot., 62, 261-271.
[Harada 2011] Harada, T.; Torii, Y.; Morita, S.; Onodera, R.; Hara, Y.; Yokoyama, R.; Nishitani, K.; Satoh, S. Cloning, characterization, and expression of xyloglucan endotransglucosylase/hydrolase and expansin genes associated with petal growth and development during carnation flower opening (2011), J. Exp. Bot., 62, 815-823.
[Mohler 2013] Mohler, K.E.; Simmons, T.J.; Fry, S.C. Mixed-linkage glucan:xyloglucan endotransglucosylase (MXE) re-models hemicelluloses in Equisetum shoots but not in barley shoots or Equisetum callus (2013), New Phytol., 197, 111-122.
[Lee 2010] Lee, J.; Burns, T.H.; Light, G.; Sun, Y.; Fokar, M.; Kasukabe, Y.; Fujisawa, K.; Maekawa, Y.; Allen, R.D. Xyloglucan endotransglycosylase/hydrolase genes in cotton and their role in fiber elongation (2010), Planta, 232, 1191-1205.
[Zhu 2013] Zhu, Q.; Zhang, Z.; Rao, J.; Huber, D.; Lv, J.; Hou, Y.; Song, K. Identification of xyloglucan endotransglucosylase/hydrolase genes (XTHs) and their expression in persimmon fruit as influenced by 1-methylcyclopropene and gibberellic acid during storage at ambient temperature (2013), Food Chem., 138, 471-477.
[Munoz-Bertomeu 2013] Munoz-Bertomeu, J.; Miedes, E.; Lorences, E.P. Expression of xyloglucan endotransglucosylase/hydrolase (XTH) genes and XET activity in ethylene treated apple and tomato fruits (2013), J. Plant Physiol., 170, 1194-1201.
[Shi 2015a] Shi, Y.Z.; Zhu, X.F.; Miller, J.G.; Gregson, T.; Zheng, S.J.; Fry, S.C. Distinct catalytic capacities of two aluminium-repressed Arabidopsis thaliana xyloglucan endotransglucosylase/hydrolases, XTH15 and XTH31, heterologously produced in Pichia (2015), Phytochemistry, 112, 160-169.
[Dogra 2016] Dogra, V.; Sharma, R.; Yelam, S. Xyloglucan endo-transglycosylase/hydrolase (XET/H) gene is expressed during the seed germination in Podophyllum hexandrum: a high altitude Himalayan plant (2016), Planta, 244, 205-215.
[Han 2015a] Han, Y.; Zhu, Q.; Zhang, Z.; Meng, K.; Hou, Y.; Ban, Q.; Suo, J.; Rao, J. Analysis of xyloglucan endotransglycosylase/hydrolase (XTH) genes and diverse roles of isoenzymes during persimmon fruit development and postharvest softening (2015), PLoS ONE, 10, e0123668.
[Han 2016a] Han, Y.; Ban, Q.; Hou, Y.; Meng, K.; Suo, J.; Rao, J. Isolation and characterization of two persimmon xyloglucan endotransglycosylase/hydrolase (XTH) genes that have divergent functions in cell wall modification and fruit postharvest softening (2016), Front. Plant Sci., 7, 624 .
[Zhang 2017] Zhang, Z.; Wang, N.; Jiang, S.; Xu, H.; Wang, Y.; Wang, C.; Li, M.; Liu, J.; Qu, C.; Liu, W.; Wu, S.; Chen, X.; Chen, X. Analysis of the xyloglucan endotransglucosylase/hydrolase gene family during apple fruit ripening and softening (2017), J. Agric. Food Chem., 65, 429-434 .
[Sharples 2017] Sharples, S.C.; Nguyen-Phan, T.C.; Fry, S.C. Xyloglucan endotransglucosylase/hydrolases (XTHs) are inactivated by binding to glass and cellulosic surfaces, and released in active form by a heat-stable polymer from cauliflower florets (2017), J. Plant Physiol., 218, 135-143 .
[Shi 2015b] Shi, Y.; Zhu, X.; Miller, J.; Gregson, T.; Zheng, S.; Fry, S. Distinct catalytic capacities of two aluminium-repressed Arabidopsis thaliana xyloglucan endotransglucosylase/hydrolases, XTH15 and XTH31, heterologously produced in Pichia (2015), Phytochemistry, 112, 160-169 .
[Olsen 2016] Olsen, S.; Popper, Z.; Krause, K. Two sides of the same coin xyloglucan endotransglucosylases/hydrolases in host infection by the parasitic plant Cuscuta (2016), Plant Signal. Behav., 11, e1145336 .
[Han 2015b] Han, Y.; Zhu, Q.; Zhang, Z.; Meng, K.; Hou, Y.; Ban, Q.; Suo, J.; Rao, J. Analysis of xyloglucan endotransglycosylase/hydrolase (XTH) genes and diverse roles of isoenzymes during persimmon fruit development and postharvest softening (2015), PLoS ONE, 10, e0123668 .
[Olsen 2017] Olsen, S.; Krause, K. Activity of xyloglucan endotransglucosylases/hydrolases suggests a role during host invasion by the parasitic plant Cuscuta reflexa (2017), PLoS ONE, 12, e0176754 .
[Han 2016b] Han, Y.; Ban, Q.; Li, H.; Hou, Y.; Jin, M.; Han, S.; Rao, J. DkXTH8, a novel xyloglucan endotransglucosylase/hydrolase in persimmon, alters cell wall structure and promotes leaf senescence and fruit postharvest softening (2016), Sci. Rep., 6, 39155 .
[Nguyen-Phan 2019] Nguyen-Phan, T.C.; Fry, S.C. Functional and chemical characterization of XAF a heat-stable plant polymer that activates xyloglucan endotransglucosylase/hydrolase (XTH) (2019), Ann. Bot., 124, 131-148 .
[Li 2019] Li, Q.; Li, H.; Yin, C.; Wang, X.; Jiang, Q.; Zhang, R.; Ge, F.; Chen, Y.; Yang, L. Genome-wide identification and characterization of xyloglucan endotransglycosylase/hydrolase in ananas comosus during development (2019), Genes (Basel), 10, 537 .
[Morales-Quintana 2020] Morales-Quintana, L.; Beltran, D.; Mendez-Yanez, A.; Valenzuela-Riffo, F.; Herrera, R.; Moya-Leon, M.A. Characterization of FcXTH2, a novel xyloglucan endotransglycosylase/hydrolase enzyme of chilean strawberry with hydrolase activity (2020), Int. J. Mol. Sci., 21, 3380 .
[Yan 2019] Yan, J.; Huang, Y.; He, H.; Han, T.; Di, P.; Sechet, J.; Fang, L.; Liang, Y.; Scheller, H.; Mortimer, J.; Ni, L.; Jiang, M.; Hou, X.; Zhang, A.; Zhang, J. Xyloglucan endotransglucosylase-hydrolase30 negatively affects salt tolerance in Arabidopsis (2019), J. Exp. Bot., 70, 5495-5506 .
[Fu 2019] Fu, M.M.; Liu, C.; Wu, F. Genome-wide identification, characterization and expression analysis of xyloglucan endotransglucosylase/hydrolase genes family in barley (Hordeum vulgare) (2019), Molecules, 24, 1935 .
[Witasari 2019] Witasari, L.D.; Huang, F.C.; Hoffmann, T.; Rozhon, W.; Fry, S.C.; Schwab, W. Higher expression of the strawberry xyloglucan endotransglucosylase/hydrolase genes FvXTH9 and FvXTH6 accelerates fruit ripening (2019), Plant J., 100, 1237-1253 .
[Stratilova 2019] Stratilova, B.; Firakova, Z.; Klaudiny, J.; Sestak, S.; Kozmon, S.; Strouhalova, D.; Garajova, S.; Ait-Mohand, F.; Horvathova, A.; Farkas, V.; Stratilova, E.; Hrmova, M. Engineering the acceptor substrate specificity in the xyloglucan endotransglycosylase TmXET6.3 from nasturtium seeds (Tropaeolum majus L.) (2019), Plant Mol. Biol., 100, 181-197 .
[Kuluev 2018] Kuluev, B.; Berezhneva, Z.; Knyazev, A.; Nikonorov, Y.; Chemeris, A. Role of PtrXTH1 and PnXTH1 genes encoding xyloglucan endo-transglycosylases in regulation of growth and adaptation of plants to stress factors (2018), Russ. J. Plant Physiol., 65, 38-48 .